Organism: Homo sapiens

Complexes listed under this subunit:
1. HT_DM_Cluster416: [this subunit], ZNF121, TADA2B, HINFP, SALL4 [Compleat; PMID 22036573]

Subunit: TADA2A